MNXR201588: reaction in the MetaNetX namespace

Reaction: substance P(1-7) (MNXM1377183) + L-Phe-Gly-L-Leu-L-Met-NH2 (MNXM1377186) = substance P (MNXM740666) + H2O (WATER)
Mass and charge balanced.
Compounds:
- substance P(1-7) (MNXM1377183; chebi:190695), C41H67N13O10, charge 2, SMILES NC(=[NH2+])NCCC[C@H]([NH3+])C(=O)N1CCC[C@H]1C(=O)N[C@@H](CCCC[NH3+])C(=O)N1CCC[C@H]1C(=O)N[C@@H](CCC(N)=O)C(=O)N[C@@H](CCC(N)=O)C(=O)N[C@@H](CC1=CC=CC=C1)C(=O)[O-]
- L-Phe-Gly-L-Leu-L-Met-NH2 (MNXM1377186; chebi:190698), C22H36N5O4S, charge 1, SMILES CSCC[C@H](NC(=O)[C@H](CC(C)C)NC(=O)CNC(=O)[C@@H]([NH3+])CC1=CC=CC=C1)C(N)=O
- substance P (MNXM740666; chebi:190692), C63H101N18O13S, charge 3, SMILES CSCC[C@H](NC(=O)[C@H](CC(C)C)NC(=O)CNC(=O)[C@H](CC1=CC=CC=C1)NC(=O)[C@H](CC1=CC=CC=C1)NC(=O)[C@H](CCC(N)=O)NC(=O)[C@H](CCC(N)=O)NC(=O)[C@@H]1CCCN1C(=O)[C@H](CCCC[NH3+])NC(=O)[C@@H]1CCCN1C(=O)[C@@H]([NH3+])CCCNC(N)=[NH2+])C(N)=O
- H2O (WATER; mnx:WATER), H2O, charge 0, SMILES [H]O[H]

The same reaction in each source database:
- Rhea 71467: substance P + H2O = substance P(1-7) + L-Phe-Gly-L-Leu-L-Met-NH2
